Text mining of the figure suggests these Homo sapiens genes: MLKL, TRADD, TRAF2, STAT1, JAK1, JAK2, STAT3, IL1R1, MYD88, IRAK4, IL17RC, TRAF6, TYK2, JAK3, STAT4, STAT6
Text mining of the figure suggests these Mus musculus genes: Mlkl, Tradd, Traf2, Stat1, Jak1, Jak2, Stat3, ras, Myd88, Irak4, Il17ra, Act1, Traf6, Tyk2, Jak3, Stat4, Stat6

Caption: Select signaling pathways in RA. TNF-α signaling pathways required either TNFR1 or TNFR2 trimers. Signaling via TNFR1 pathway, upon TRADD binding without TNFR2, triggers cell death by either Casp-8 or MLKL. The recruiting of TRAF2 activates multiple signaling pathway cascade activation – including MAPK, NF-kB, and PKB. IL-6 signaling can occur through either mIL-6R classic signaling and of sIL-6R trans signaling. JAK activation occurs through both signaling mechanism and activating STAT and RAS/MAPK. IL-1 signaling through IL-1R1 via MyD88 which activates IRAK4 and subsequently IRAK1 bound to TRAF6 – leading to the activation of NFkB and AP1. IL-17 binds to an IL-17RA and IL-17RC receptor dimer. The SEFIR conserved signaling domain recruits Act1, which recruits TRAF6 and subsequently activates NF-kB, MAPK, and PI3K signaling pathways. IL-15 signaling can occur through JAK/STAT activation resulting in STAT3/STAT5 heterodimer formation, or activation through SHC which then results in activating MAPK and AKT. IL-12 signaling occurs through a heterodimer receptor consisting of IL-12Rβ1 and IL-12Rβ2 which activates JAK2 and TRK2 – leading to STAT4 dimer activation. IL-18 signaling results from the recruiting of MdD88 to the IL-18Rα and IL-18Rβ heterodimer, activating IRAK4 and thus TRAF6, which subsequently activates NF-kB and MAPK pathways. IL-4 signaling occurs the JAK/STAT activation via JAK1 and JAK3 binding to the IL-4Rα and common gamma-chain, respectively. IL-10 signal transduction results from both JAK1 binding to IL-10Rα and TYK2 binding to IL-10Rβ – which activates STAT3 in homodimer form.
Paper: The Therapeutic Landscape of Rheumatoid Arthritis: Current State and Future Directions. Shahin Shams, et al. Front Pharmacol. 2021;12:680043. PMC8194305, F4
Pathway figure: Therapeutic Landscape of Rheumatoid Arthritis: Current State and Future Directions
